A pathway in Homo sapiens.

Interactions (the order is not curated; it follows the arrows of the diagram):
1. (Tolerase G, TAK-062, Latiglutenase) leads to Gluten
2. Gluten leads to Gluten peptide
3. Gluten peptide leads to Deaminated gluten peptide (catalysed by TGM2)
4. Deaminated gluten peptide binds HLA-DQA1:HLA-DQB1 complex
5. HLA-DQA1:HLA-DQB1 complex binds TRA
6. AGY leads to Gluten
7. (PRV-015, CALY-002) inhibits IL15
8. IL15 leads to cell
9. cell leads to (IFNG, GZMB)
10. (IFNG, GZMB) leads to cell
11. cell leads to IL15
12. cell leads to Inflammation
13. (ZED1227, GSK3915393) inhibits TGM2
14. PTG-100 binds ITGB7:ITGA4 complex
15. PTG-100 inhibits Loss of tolerance
16. Larazotide binds (EGFR, F2RL1)
17. Larazotide inhibits Loss of tolerance
18. Teriflunomide inhibits DHODH [mitochondria]
19. cell leads to (IL2, IL21, TNFA, IFNG)
20. (IL2, IL21, TNFA, IFNG) leads to cell
21. CD4 binds HLA-DQA1:HLA-DQB1 complex
22. TAK-101 stimulates cell

Also drawn, without a connecting line: KAN-101

Genes and proteins (16): TGM2, HLA-DQA1, IL2, IL21, TNF, IFNG, CD4, GZMB, IL15, TRA, DHODH, EGFR, F2RL1, ITGB7, ITGA4, HLA-DQB1

Metabolites: TAK-101, Gluten (CHEBI:192208), Gluten peptide (CHEBI:192208), Deaminated gluten peptide (CHEBI:192208), KAN-101 (Wikidata Q135221497), ZED1227 (Wikidata Q123913950), GSK3915393 (Wikidata Q135214847), AGY, PTG-100, Larazotide (DrugBank DB05645), Tolerase G, TAK-062, Latiglutenase (DrugBank DB06326), Teriflunomide (DrugBank DB08880), PRV-015, CALY-002 (Wikidata Q135221490)

This is the pathway: Celiac disease mechanism and therapies
Homo sapiens pathway, WikiPathways WP5562
Classified as: celiac disease; professional antigen presenting cell; intestinal epithelial cell; drug pathway; CD4-positive, alpha-beta T cell; CD8-positive, alpha-beta T cell

In celiac disease, gluten peptides breach the intestinal epithelial barrier and are deamidated by tissue transglutaminase 2 (TG2). These modified peptides are presented on HLA-DQ2 or HLA-DQ8 molecules by antigen-presenting cells (APCs), leading to the activation of gluten-specific CD4⁺ T cells. Once activated, these T cells produce inflammatory cytokines such as IFN-γ, IL-2, IL-21, and TNF-α, which contribute to small-intestinal mucosal damage, in part by acting alongside IL-15 secreted by inflamed epithelial cells.

Intraepithelial cytotoxic CD8⁺ T cells are also activated, releasing granzyme B (GZMB) and IFN-γ, amplifying the cycle of inflammation. In the periphery, gluten-specific memory CD4⁺ T cells remain vigilant and rapidly respond to gluten exposure—within 6 hours—by releasing inflammatory mediators like IL-2.

Emerging evidence suggests that bacterial or viral infections may disrupt oral tolerance to gluten. Current therapeutic approaches under investigation target multiple stages of CeD pathogenesis:

* Glutenases and anti-gliadin antibody AGY degrade or neutralize gluten;

* Integrin antagonists and tight junction modulators aim to restore epithelial barrier integrity;

* TG2 inhibitors block gluten peptide deamidation;

* Anti-IL-15 monoclonal antibodies (mAbs) suppress IL-15–driven inflammation;

* CD4⁺ T cell–targeted therapies seek to inhibit the expansion of pathogenic gluten-specific T cells;

* Tolerance-inducing strategies aim to delete or anergize gluten-specific CD4⁺ T cells or promote their differentiation into regulatory T cells (Tregs).

Linked pathways: Pyrimidine synthesis
Diagram labels: Glutenases; Lumen; Gluten neutralization; Mucus layer; CD8 T cell; Intestinal epithelial cell; Label; Anti-IL15 mAb; CD4 T cell targeting; HLA-DQ2; Antigen presenting cell; Gluten-specific CD4 Treg; HLA-DQ8; Gluten-specific CD4 T cell; Lamina propria; Blood stream; Tolerance induction
Notes on components:
- TGM2: "TG2" in source
- F2RL1: "PAR2" in source
Literature for components:
- CALY-002: PMID 28581883
References:
- Dieckman T et al. (2022) Celiac disease: New therapies on the horizon. Curr Opin Pharmacol. PMID 35921776
- Vicari AP et al. (2017) Discovery and characterization of a novel humanized anti-IL-15 antibody and its relevance for the treatment of refractory celiac disease and eosinophilic esophagitis. MAbs. PMID 28581883